MNXR130504: reaction in the MetaNetX namespace

Reaction: IFNRJ2_activated + STAT1 + SHP2 + SOCS1 = ((IFNRJ2_activated)(SHP2)(SOCS1)(STAT1))
Not balanced or not checked.

The same reaction in each source database:
- SABIO-RK 11432: ((IFNRJ2_activated)(SHP2)(SOCS1)(STAT1)) = STAT1 + SHP2 + SOCS1 + IFNRJ2_activated
